A drug

[Properties]
- Formula: (C12H16O15S2R2)n

[Efficacy]
- Pharmaceutic aid (dispersing)

Name of this drug: Poligeenan (USAN/INN)
KEGG drug D05539

[Comment]
- R = -Na or -K
- nominal n=30 to 60
- Same as: C19203

[Cross-references]
- CAS: 53973-98-1
- PubChem: 47207204
- ChEBI: 82298
